A drug

[Properties]
- Formula: C12H16N2O3
- Exact mass: 236.1161
- Mol weight: 236.27

[Efficacy]
- Sedative-hypnotic

[Pathways of the targets]
- Neuroactive ligand-receptor interaction (hsa04080)
- GABAergic synapse (hsa04727)

[Class]
- Neuropsychiatric agent
- DG01837  Barbiturate sedative-hypnotics
- DG01567  GABA-A receptor agonist
- DG02030  Anesthetics
- DG02027  General anesthetics
- DG02025  Barbiturate anesthetics

Name of this drug: Hexobarbital (JAN/INN)
KEGG drug D01071

[Classification]
- Anatomical Therapeutic Chemical (ATC) classification > N NERVOUS SYSTEM > N01 ANESTHETICS > N01A ANESTHETICS, GENERAL > N01AF Barbiturates, plain > N01AF02 Hexobarbital
- Anatomical Therapeutic Chemical (ATC) classification > N NERVOUS SYSTEM > N05 PSYCHOLEPTICS > N05C HYPNOTICS AND SEDATIVES > N05CA Barbiturates, plain > N05CA16 Hexobarbital
- Drug groups > Neuropsychiatric agent > DG01837  Barbiturate sedative-hypnotics
- Drug groups > Neuropsychiatric agent > DG01567  GABA-A receptor agonist
- Drug groups > Neuropsychiatric agent > DG02030  Anesthetics > DG02027  General anesthetics > DG02025  Barbiturate anesthetics
- Target-based classification of drugs > Ion channels > Ligand-gated ion channels > GABA (ionotropic) > GABR

[Comment]
- Barbiturates
- Same as: C11723
- ATC code: N01AF02 N05CA16

[Cross-references]
- CAS: 56-29-1
- PubChem: 7848134
- ChEBI: 5706
- LigandBox: D01071
- NIKKAJI: J1.915A
